# TGFBR1
Organism: Homo sapiens
Protein name: TGF-beta receptor type-1

Receptors in cell-cell communication lists:
- CDH5 (Cadherin-5): listed by Cellinker (via LIANA)
- ENG (Endoglin): listed by Cellinker (via LIANA)
- TGFB1 (Transforming growth factor beta-1 proprotein): listed by HPMR (via LIANA); most lists have ligand and receptor the other way round
- TGFB2 (Transforming growth factor beta-2 proprotein): listed by HPMR (via LIANA); most lists have ligand and receptor the other way round
- TGFBR2 (TGF-beta receptor type-2): listed by Cellinker (via LIANA)